bromodomain containing 1
Class: enzyme
Family: Bromodomain kinase (BRDK) family
Genes: human BRD1; mouse Brd1; rat Brd1

Ligands:
1. BAY-299 (inhibitor, inhibition; pIC50 8.2; human)
2. NI-57 (inhibitor, binding; pKd 7.0; human)